iAM_Pc455: Extracellular exchange
Organism: Plasmodium cynomolgi strain B
92 reactions.
The model file names no subsystems; reactions are grouped by the subsystem or pathway that their identifiers have in BiGG, VMH, KEGG or MetaCyc, so a group may be only a fragment of its pathway.

Boundary reactions, extracellular space, both ways: Glycine; 4-Aminobenzoate; 4-Amino-5-hydroxymethyl-2-methylpyrimidine; 5-Formyltetrahydrofolate; Hemoglobin; Acetate; Adenine; Adenosine; ADP; L-Alanine; AMP; Arachidonic acid; L-Arginine; L-Asparagine; L-Aspartate; ATP; Calcium; Choline; Chloride; CO2; Co2+; Cytosine; Cu+; Copper; L-Cysteine; Dihydroxyacetone; Dihydropteroate; Fe2+; Folate; Formate; D-Fructose; D-Glucose; L-Glutamine; L-Glutamate; Lignoceric acid or tetracosanoicacid C24:0; L-pipecolic acid; piperidine-2-carboxylic acid; 4-Pyridoxate; 4-Hydroxy-benzyl alcohol; Putrescine; Spermidine; Ornithine; Chsterol c; N-Acetyl-D-glucosamine; Glycerol; Guanosine; Oxidized glutathione; Reduced glutathione; Guanine; H+; H2O; Bicarbonate; Hexadecanoate (n-C16:0); L-Histidine; Hypoxanthine; L-Isoleucine; Inosine; Potassium; D-Lactate; L-Lactate; L-Leucine; Lipoate; Linoleic acid (all cis C18:2) n-6; L-Lysine; D-Mannose; L-Methionine; Magnesium; Methylglyoxal; Sodium; Nicotinate; Nicotinamide; Ammonium; Nickel; O2; Octadecanoate (n-C18:0); Octadecenoate (n-C18:1); L-Phenylalanine; Phosphate; (R)-Pantothenate; L-Proline; Pyruvate; Riboflavin; L-Serine; Thiamin; L-Threonine; Thymine; Thymidine; L-Tryptophan; Tetradecanoate (n-C14:0); L-Tyrosine; Uracil; Uridine; L-Valine.